MNXR192923: reaction in the MetaNetX namespace

Reaction: 4alpha-hydroxymethyl-14alpha-methyl-cholesta-8-enol (MNXM1132203) + an oxidized flavin (MNXM729100) + H2O (WATER) = 4alpha,14alpha-dimethyl-cholesta-8-enol (MNXM14805) + a reduced flavin (MNXM728238) + O2 (MNXM735438)
Not balanced or not checked.

The same reaction in each source database:
- MetaCyc RXN-21168: 4alpha,14alpha-dimethyl-cholesta-8-enol + dioxygen + a reduced [NADPH-hemoprotein reductase] => 4alpha-hydroxymethyl-14alpha-methyl-cholesta-8-enol + H2O + an oxidized [NADPH-hemoprotein reductase]
